KANSL1: pathway-derived functional interactions
Reactome functional interaction network. Organism: Homo sapiens.

- KANSL1 acts on [catalysis] H4C1.
- KANSL1 is acted on by [expression control] HNF4A, TAF1, TBP.
- KANSL1 is functionally linked, without direction, to [same complex, shared input] HCFC1, KANSL2, KANSL3, KAT8, MCRS1, OGT, PHF20, PHF20L1, WDR5.